MNXR195918: R06493

Reaction: dTDP-L-oleandrose + Avermectin B2b monosaccharide = Avermectin B2b + dTDP + 3 H(+)
Mass and charge balanced.
EC numbers: 2.4.1.-

The same reaction in each source database:
- ModelSEED rxn04354 (R06493): dTDP-L-oleandrose + Avermectin B2b monosaccharide = dTDP + Avermectin B2b
